Caption: The mitochondria-synapse signaling loop is modulated by glucocorticoids. Acute and moderate glucocorticoid peaks rapidly promote the formation of new dendritic spines via a membrane GR coupled to the activation of the LIMK1-cofilin pathway. In contrast, glucocorticoid-mediated spine elimination is delayed and requires the transcription of new gene products. GR is present at pre- and postsynaptic membranes, in the cytoplasm, the nucleus, and the mitochondria. The exact mechanisms and series of molecular events are unknown. Trains of electrical stimulation impose an intense energy demand that can result in mitochondrial fragmentation if unmet, thereby increasing the ATP : AMP ratio, the activation of the AMP-sensing kinase to signal the local decrease of energy stores. New mitochondria can be captured in a calcium-dependent manner where energy stores are low. The levels of intracellular calcium determine whether or not to activate the calcium-dependent phosphatase calcineurin, which can be disruptive for the focal adhesion of mitochondria by dephosphorylating cofilin, impacting on the polymerization of the acting cytoskeleton tethering membranes to the mitochondria. Additionally, synaptic pruning can result from NMDAR-dependent LTD, calcium-dependent cytochrome c release whose end product is the activated caspase-3. Caspase-3 exerts local nonapoptotic effects via a broad spectrum of synaptic substrates. To this end, caspase-3 activity is retained at hotspots thanks to transcription of inhibitors of apoptosis proteins (IAP), some of which are GR-regulated genes, and by a constitutive active ubiquitin-proteasome degradation system from which caspase-3 can only be protected within the hotspots. Select transcriptional targets of GR have been involved in the regulation of respiration, mitochondrial uncoupling, and elongation, the dynamics of the actin cytoskeleton and synaptic plasticity.
Paper: Linking Mitochondria to Synapses: New Insights for Stress-Related Neuropsychiatric Disorders. Freddy Jeanneteau, et al. Neural Plast. 2016;2016:3985063. PMC4738951, F1
Pathway figure: Mitochondria-synapse signaling loop is modulated by glucocorticoids
